Target: SET and MYND domain containing 3
Class: enzyme
Family: Histone methyltransferases (HMTs)
Genes: human SMYD3; mouse Smyd3; rat Smyd3

Ligands:
BAY-6035 (inhibitor, inhibition, selective; pIC50 7.1; human)
EM127 (inhibitor, inhibition; pKi 5.2; human; PMID 36116234)
EPZ031686 (inhibitor, inhibition; pIC50 8.5; human; PMID 26985287)